Organism: Homo sapiens
Source: PanglaoDB, cell type

Members (10):
- AREG, CST7, CTSW, IGFBP1, IL32, KLRC1, PRL, TRDC, XCL1, XCL2

Category: Decidual cells